UCN: pathway-derived functional interactions
Reactome functional interaction network. Organism: Homo sapiens.

- UCN inhibits (-) and is acted on by [activation, inhibition] KLF4.
- UCN is acted on by [expression control] REST.
- UCN is functionally linked, without direction, to [same complex, shared input] CRHR1, CRHR2.